LYRM7 (Lyrm7 homolog (mouse))
Signalling relations curated in SPIKE. Organism: Homo sapiens.

Upstream: MYC activates (+) LYRM7 by transcription regulation. MYC putative target genes [Zeller 2006, PMID 17093053]